# Protein HokE (hokE, b4415, UniProt P77091)

Organism: Escherichia coli K-12 MG1655
General function: cellular response to DNA damage stimulus

## Gene Ontology
Function: cellular response to DNA damage stimulus; integral component of membrane